MNXR109760: sn-glycerol-1-phosphate:NADP 2-oxidoreductase

Reaction: H(+) (MNXM1) + NADPH (MNXM738702) + dihydroxyacetone phosphate (MNXM77) = NADP(+) (MNXM5) + sn-glycerol 1-phosphate (MNXM727062)
Mass and charge balanced.
Compounds:
- H(+) (MNXM1; mnx:PROTON), H, charge 1, SMILES [H+]
- NADPH (MNXM738702; chebi:57783), C21H26N7O17P3, charge -4, SMILES NC(=O)C1=CN([C@@H]2O[C@H](COP(=O)([O-])OP(=O)([O-])OC[C@H]3O[C@@H](N4C=NC5=C4N=CN=C5N)[C@H](OP(=O)([O-])[O-])[C@@H]3O)[C@@H](O)[C@H]2O)C=CC1
- dihydroxyacetone phosphate (MNXM77; chebi:57642), C3H5O6P, charge -2, SMILES O=C(CO)COP(=O)([O-])[O-]
- NADP(+) (MNXM5; chebi:58349), C21H25N7O17P3, charge -3, SMILES NC(=O)C1=CC=C[N+]([C@@H]2O[C@H](COP(=O)([O-])OP(=O)([O-])OC[C@H]3O[C@@H](N4C=NC5=C4N=CN=C5N)[C@H](OP(=O)([O-])[O-])[C@@H]3O)[C@@H](O)[C@H]2O)=C1
- sn-glycerol 1-phosphate (MNXM727062; chebi:57685), C3H7O6P, charge -2, SMILES O=P([O-])([O-])OC[C@@H](O)CO
EC numbers: 1.1.1.2 (alcohol dehydrogenase (NADP(+))); 1.1.1.21 (aldose reductase); 1.1.1.261 (sn-glycerol-1-phosphate dehydrogenase)

The same reaction in each source database:
- KEGG R05680 (sn-glycerol-1-phosphate:NADP 2-oxidoreductase): sn-Glycerol 1-phosphate + NADP+ <=> Glycerone phosphate + NADPH + H+
- Rhea 21416: sn-glycerol 1-phosphate + NADP(+) = dihydroxyacetone phosphate + NADPH + H(+)
- SABIO-RK 5276: NADP+ + sn-Glycerol 1-phosphate = Glycerone phosphate + H+ + NADPH
- ModelSEED rxn15546 (sn-Glycerol-1-phosphate:NADP 2-oxidoreductase; AraM; G-1-P dehydrogenase; Gro1PDH; R05680; glycerol-1-phosphate dehydrogenase [NAD(P)+]; sn-glycerol-1-phosphate dehydrogenase; sn-glycerol-1-phosphate:NAD(P)+ 2-oxidoreductase; sn-glycerol-1-phosphate:NAD+ oxidoreductase; sn-glycerol-1-phosphate:NADP 2-oxidoreductase): NADP + DL-Glyceryl 1-phosphate = NADPH + H+ + Glycerone-phosphate
